Pathway figure: Research Progress on the Mechanisms of Protocatechuic Acid in the Treatment of Cognitive Impairment
Paper: Research Progress on the Mechanisms of Protocatechuic Acid in the Treatment of Cognitive Impairment. Shuzhi Liang, et al. Molecules. 2024 Oct;29(19). PMC11478363, F5
Candidate Homo sapiens genes, from OCR of the figure and alias matching: MYD88, MAP2K4, MAP2K1, STAT1, SIRT1, BAX, BCL2, CASP9, CASP3

Caption: The P38-ERK-JNK and NF-κB pathways
